Pathway figure: Schematic diagram showing the proposed apoptotic signaling pathways triggered by JRS-15 in HeLa cells
Paper: Apoptosis is Induced in Cancer Cells via the Mitochondrial Pathway by the Novel Xylocydine-Derived Compound JRS-15. Chao Sun, et al. Int J Mol Sci. 2013 Jan;14(1):850-870. PMC3565295, F9
Text mining of the figure suggests these Homo sapiens genes: GNAL, BCL2L1, GNAS, DIABLO, XIAP, BAK1, BAX

Caption: Schematic diagram showing the proposed apoptotic signaling pathways triggered by JRS-15 in HeLa cells. JRS-15 treatment blocks cell cycle at G1/S phase, which triggers the apoptotic signaling by step or multistep. In response to apoptotic stimuli, Bax and Bak, translocate to mitochondria, resulting in the depolarization of MMP and downstream release of cytochrome c and Smac, which is coincided with the downregulation of anti-apoptotic proteins, Bcl-xL and XIAP. These events all contribute to the subsequent activation of initiator caspase-9 and effector caspase-3, and eventually leading cell to an inevitable death.
